Organism: Homo sapiens

Regulation collected from pathway and interaction resources:
1. Binding partners, no direction known: [this gene product] [DIP, HINT, IntAct; PMID 20462490, 18400753, 18768467, 24157440, 9990143]

Intercellular roles and location: cell surface, ecm, extracellular, plasma membrane, secreted

Target: IGKV1-33
Identifier: P01594
Protein name: Immunoglobulin kappa variable 1-33